Biosynthesis of type II polyketide products in Corynebacterium striatum
Subsystem of iCstr1116FB23 (BioModels MODEL2304270004), a genome-scale metabolic model of Corynebacterium striatum. It holds 1 reaction and 2 genes.

1. FMN reductase, EC 1.5.1.-, 1.5.1.36, 1.5.1.39, 1.5.1.41, 1.5.1.42
   FMN C17H19N4O9P + NADH => Reduced FMN + NAD+ + H+  (default)
   Genes: I6I73_07160 or I6I73_00770

Genes: I6I73_07160, I6I73_00770